Plscr3, phospholipid scramblase 3 (Rattus norvegicus)
=====================================================

Lipid-related gene in the LIPID MAPS Proteome Database (LMP013418). Gene ID 360549. UniProt Q6QBQ4.

Synonyms: Pls3;
Alternate names: phospholipid scramblase 3; PL scramblase 3; ca(2+)-dependent phospholipid scramblase 3;
Map Location: 10q24
Cofactor: Name=Ca(2+); Xref=ChEBI:CHEBI:29108; Evidence= ;
Function: May mediate accelerated ATP-independent bidirectional transbilayer migration of phospholipids upon binding calcium ions that results in a loss of phospholipid asymmetry in the plasma membrane. May play a central role in the initiation of fibrin clot formation, in the activation of mast cells and in the recognition of apoptotic and injured cells by the reticuloendothelial system. Seems to play a role in apoptosis, through translocation of cardiolipin from the inner to the outer mitochondrial membrane which promotes BID recruitment and enhances tBid-induced mitochondrial damages (By similarity)
Similarity: Belongs to the phospholipid scramblase family
Subcellular Location: Mitochondrion membrane ; Single-pass type II membrane protein .
Subunit: Interacts with PDCD6 in a calcium-dependent manner
GO process: apoptotic process (IEA); cellular response to lipopolysaccharide (IEA); cholesterol homeostasis (IEA); glucose homeostasis (IEA)
GO component: integral component of membrane (IEA); mitochondrion (IEA)
Domains: Scramblase